MNXR161137: Phospholipid: diacylglycerol acyltransferase (20:5(5Z,8Z,11Z,14Z,17Z)/20:5(5Z,8Z,11Z,14Z,17Z)/18:3(6Z,9Z,12Z))

Reaction: 1,2-Diacyl-sn-glycerol(20:5(5Z,8Z,11Z,14Z,17Z)/20:5(5Z,8Z,11Z,14Z,17Z)) (MNXM1091561) + Phosphatidylcholine(18:1(9Z)/18:3(6Z,9Z,12Z)) (MNXM1093768) = 1-18:1(9Z)-2-lysophosphatidylcholine (MNXM1091652) + Triacylglycerol (20:5(5Z,8Z,11Z,14Z,17Z)/20:5(5Z,8Z,11Z,14Z,17Z)/18:3(6Z,9Z,12Z)) (MNXM1094230)
Not balanced or not checked.
Compounds:
- 1,2-Diacyl-sn-glycerol(20:5(5Z,8Z,11Z,14Z,17Z)/20:5(5Z,8Z,11Z,14Z,17Z)) (MNXM1091561; biggM:12dgr205n3)
- Phosphatidylcholine(18:1(9Z)/18:3(6Z,9Z,12Z)) (MNXM1093768; biggM:pc1819Z183n6)
- 1-18:1(9Z)-2-lysophosphatidylcholine (MNXM1091652; biggM:1agpc181)
- Triacylglycerol (20:5(5Z,8Z,11Z,14Z,17Z)/20:5(5Z,8Z,11Z,14Z,17Z)/18:3(6Z,9Z,12Z)) (MNXM1094230; biggM:tag205n3205n3183n6)

The same reaction in each source database:
- BiGG PLDAGAT_EPA_EPA_GLNA_PC_6_c (Phospholipid: diacylglycerol acyltransferase (20:5(5Z,8Z,11Z,14Z,17Z)/20:5(5Z,8Z,11Z,14Z,17Z)/18:3(6Z,9Z,12Z))): 1-18:1(9Z)-2-lysophosphatidylcholine + Triacylglycerol (20:5(5Z,8Z,11Z,14Z,17Z)/20:5(5Z,8Z,11Z,14Z,17Z)/18:3(6Z,9Z,12Z)) = 1,2-Diacyl-sn-glycerol(20:5(5Z,8Z,11Z,14Z,17Z)/20:5(5Z,8Z,11Z,14Z,17Z)) + Phosphatidylcholine(18:1(9Z)/18:3(6Z,9Z,12Z))
